# (+)-eremophilene synthase
KEGG ortholog K22978
Symbol: STC3
EC: 4.2.3.164

Functional classification:
* KEGG Orthology (KO) > Not Included in Pathway or Brite > Unclassified: metabolism > Enzymes with EC numbers
* Enzymes > 4. Lyases > 4.2  Carbon-oxygen lyases > 4.2.3  Acting on phosphates > 4.2.3.164  (+)-eremophilene synthase

References:
* Kwon M et al. Molecular cloning and characterization of drimenol synthase from valerian plant (Valeriana officinalis). FEBS Lett 588:4597-603 (2014) doi:10.1016/j.febslet.2014.10.031
